Pathway figure: Advances in the role of microRNAs associated with the PI3K/AKT signaling pathway in lung cancer
Paper: Advances in the role of microRNAs associated with the PI3K/AKT signaling pathway in lung cancer. Yanting Wang, et al. Front Oncol. 2023;13:1279822. PMC10758458, F2
Automatic matches of the figure's words to Homo sapiens gene names (unchecked): KEAP1, ABCC1, ABCC2, ABCC4, ABCC5, ABCG2

Caption: MicroRNA regulates ABC transporter through PI3K/AKT pathway involved in the mechanism of MDR formation during lung cancer drug therapy.
